A biochemical reaction

Equation:
O-Ureido-L-serine <=> O-Ureido-D-serine

Compounds:
  O-Ureido-L-serine (C20639, C4H9N3O4)
  O-Ureido-D-serine (C20651, C4H9N3O4)

Substrate-product pairs:
  O-Ureido-L-serine / O-Ureido-D-serine (RC00302)

Pathways:
  Biosynthesis of various antibiotics (map00998)
  Metabolic pathways (map01100)
  Biosynthesis of secondary metabolites (map01110)

Modules:
  Cycloserine biosynthesis, arginine/serine => cycloserine (M00785)

Name of this reaction: (2S)-2-amino-3-[(carbamoylamino)oxy]propanoate 2-epimerase
KEGG reaction R10488

Enzymes:
  O-ureido-serine racemase (EC 5.1.1.19)

Orthologs:
  O-ureido-serine racemase (dcsC, K19724)

Cross-references:
  RHEA: 36710
